Subunit: MSL2
Organism: Homo sapiens

Complexes listed under this subunit:
MSL1 x2, MSL2 x2 [PDB, hu.MAP3; PDB:4b86, PDB:4b7y]